MNXR193771: reaction in the MetaNetX namespace

Reaction: P. gingivalis Kdo2-lipid A (penta-acylated, bis-phosphorylated) + H2O = P. gingivalis Kdo2-lipid A (penta-acylated, 4'-dephosphorylated) + phosphate
Mass and charge balanced.
Compounds:
- P. gingivalis Kdo2-lipid A (penta-acylated, bis-phosphorylated) (MNXM1132813; metacycM:CPD-24240), C109H196N2O38P2, charge -6, SMILES CCCCCCCCCCCCCCCC(=O)O[C@H](CCCCCCCCCCCC(C)C)CC(=O)N[C@H]1[C@H](OC[C@H]2O[C@H](OP(=O)([O-])[O-])[C@H](NC(=O)C[C@H](O)CCCCCCCCCCCC(C)C)[C@@H](OC(=O)C[C@H](O)CCCCCCCCCCCCC)[C@@H]2O)O[C@H](CO[C@]2(C(=O)[O-])C[C@@H](O[C@]3(C(=O)[O-])C[C@@H](O)[C@@H](O)[C@@H]([C@H](O)CO)O3)[C@@H](O)[C@@H]([C@H](O)CO)O2)[C@@H](OP(=O)([O-])[O-])[C@@H]1OC(=O)C[C@H](O)CCCCCCCCCC(C)C
- H2O (WATER; mnx:WATER), H2O, charge 0, SMILES [H]O[H]
- P. gingivalis Kdo2-lipid A (penta-acylated, 4'-dephosphorylated) (MNXM1132817; metacycM:CPD-24245), C109H197N2O35P, charge -4, SMILES CCCCCCCCCCCCCCCC(=O)O[C@H](CCCCCCCCCCCC(C)C)CC(=O)N[C@H]1[C@H](OC[C@H]2O[C@H](OP(=O)([O-])[O-])[C@H](NC(=O)C[C@H](O)CCCCCCCCCCCC(C)C)[C@@H](OC(=O)C[C@H](O)CCCCCCCCCCCCC)[C@@H]2O)O[C@H](CO[C@]2(C(=O)[O-])C[C@@H](O[C@]3(C(=O)[O-])C[C@@H](O)[C@@H](O)[C@@H]([C@H](O)CO)O3)[C@@H](O)[C@@H]([C@H](O)CO)O2)[C@@H](O)[C@@H]1OC(=O)C[C@H](O)CCCCCCCCCC(C)C
- phosphate (MNXM9; chebi:43474), HO4P, charge -2, SMILES [H]OP(=O)([O-])[O-]
EC numbers: 3.1.3.M11

The same reaction in each source database:
- MetaCyc RXN-22253: P. gingivalis Kdo2-lipid A (penta-acylated, bis-phosphorylated) + H2O => P. gingivalis Kdo2-lipid A (penta-acylated, 4'-dephosphorylated) + phosphate
